MNXR103162: reaction in the MetaNetX namespace

Reaction: 2 malonyl-CoA + 2 (S)-methylmalonyl-CoA + Eicosanoyl-ACP (n-C20:0) + 10 NADPH = 2 CO2 + Phthiocerol precursor bound ACP + 10 NADP(+) + 4 CoA + 5 H2O
Not balanced or not checked.

The same reaction in each source database:
- BiGG PREPTHS: 2 CO2 CO2 + 4 Coenzyme A + 5 H2O H2O + 10 Nicotinamide adenine dinucleotide phosphate + Phthiocerol precursor bound ACP = 14 H+ + 2 Malonyl CoA C24H33N7O19P3S + 2 (S)-Methylmalonyl-CoA + 10 Nicotinamide adenine dinucleotide phosphate - reduced + Eicosanoyl-ACP (n-C20:0)
